Gnrh1 (MGI:MGI:95789)
GO-CAM causal activity model. Organism: Mus musculus.

Annotated activities:
- Gnrh1 acts causally upstream of or within response to ethanol (occurs in nasal septum; occurs in neuron) [direct assay: PMID 7771642]
- Gnrh1 acts causally upstream of or within response to steroid hormone [mutant phenotype: PMID 17332066]
- Gnrh1 acts causally upstream of or within regulation of gene expression (occurs in testis) [mutant phenotype: PMID 17332066]
- Gnrh1 acts causally upstream of or within regulation of ovarian follicle development [mutant phenotype: PMID 10803590]
- Gnrh1 acts causally upstream of or within negative regulation of neuron migration [genetic interaction: PMID 23321696]
- Gnrh1 acts causally upstream of or within multicellular organism development [author statement supported by traceable reference: PMID 11738808]